Relations of Homo sapiens APBB3 in Comparative Toxicogenomics Database, through Pathway Commons
This database curates links between chemicals and genes. Its gene-to-gene pairs are inferred by rule, often only because both genes are linked to the same chemical, so the cited papers may not show a direct effect.

APBB3 is affected by Arsenic [PMID 25304211, 32525701]; CGP 52608 [PMID 28238834]; Copper [PMID 24690739]; N(alpha)-methyl-L-tryptophan [PMID 31054353]; acrolein [PMID 32699268]; acrylamide [PMID 32763439]; aflatoxin B1 [PMID 27153756]; all-trans-retinoic acid [PMID 15498508]; alpha-pinene [PMID 32699268]; benzo[a]pyrene [PMID 27901495]; butan-1-ol [PMID 29432896]; cannabidiol [PMID 30096889]; cisplatin [PMID 27392435]; diazinon [PMID 22964155]; disulfiram [PMID 24690739]; isobutanol [PMID 29432896]; ozone [PMID 32699268, 35430440]; sarin [PMID 19522546]; tamibarotene [PMID 15498508]; trichostatin A [PMID 28542535]; valproic acid [PMID 29154799]; volatile organic compound [PMID 32699268].
APBB3 is in a complex with RORA.